Curated chemical-gene interactions, Comparative Toxicogenomics Database
Organism: Mus musculus

The compound results in decreased expression of mRNA:
- Insig1, Lpin1 (PMID 20064776)

The compound results in increased expression of mRNA:
- Ahr (PMID 21590714)

The compound results in decreased activity of:
- Ins1 (PMID 20064776)

The compound results in increased activity of protein:
- Nr1i3 (PMID 19746742)

Interactions in context:
- the compound promotes the reaction [AHR protein binds to AHR promoter] (PMID 21590714, 21590714)

Effects on cell and tissue processes:
- the compound results in increased positive regulation of cell death, in Insulin-Secreting Cells, Cell Line, Tumor (PMID 26066519)
- the compound results in increased positive regulation of sequestering of triglyceride, in 3T3-L1 Cells (PMID 27602593)

Compound: Environmental Pollutants (MeSH D004785)
